# End piece;Microtubules;Primary cilium
Organism: Homo sapiens
Source: HPA subcellular, main location

Members (2):
1. IFT88, WDR11